Organism: Homo sapiens
Source: miRTarBase
Content: experimentally tested microRNA to target interactions; genes are those of the organism named

Weak evidence from CLASH, PMID 23622248 (8):
- AQR (aquarius intron-binding spliceosomal factor)
- CLTC (clathrin heavy chain)
- CUL2 (cullin 2)
- G3BP2 (G3BP stress granule assembly factor 2)
- GMPPA (GDP-mannose pyrophosphorylase A)
- MLST8 (MTOR associated protein MLST8)
- POMGNT2 (protein O-linked mannose N-acetylglucosaminyltransferase 2 (beta 1,4-))
- TMEM120B (transmembrane protein 120B)

Weak evidence from HITS-CLIP, PMID 19536157 (21):
ARMC10, BTNL9, C1QTNF3, CCBE1, CRAMP1, DSTYK, EIF2B5, GJB7, HEY2, HSD11B1L, IGDCC3, KHNYN, LONRF2, NPVF, PSME4, RAB11FIP4, SIGLEC8, THBS2, TNS1, TRAT1, VPS13A

Weak evidence from HITS-CLIP, PMID 21572407 (1):
TMEM184B

Weak evidence from HITS-CLIP, PMID 23313552 (4):
NFYA, OGDH, ZNF185, ZNF800

Weak evidence from HITS-CLIP, PMID 23824327 (11):
ARSL C1orf210 CEP15 CTCFL FER HAPSTR1 HOXD4 MEAK7 MYO10 PLSCR1 SMG7

Weak evidence from HITS-CLIP, PMID 24906430 (1):
- ERBB2 (erb-b2 receptor tyrosine kinase 2)

Weak evidence from HITS-CLIP, PMID 27418678 (1):
- RTTN (rotatin)

Weak evidence from PAR-CLIP, PMID 20371350 (4):
- FEM1B (fem-1 homolog B)
- CCNT1 (cyclin T1)
- MKI67 (marker of proliferation Ki-67)
- ZWINT (ZW10 interacting kinetochore protein)

Weak evidence from PAR-CLIP, PMID 21572407 (4):
ACVR2B, AURKA, HOXD11, RBFOX2

Weak evidence from PAR-CLIP, PMID 22012620 (6):
- AMOTL1 (angiomotin like 1)
- TIMM17A (translocase of inner mitochondrial membrane 17A)
- CDK6 (cyclin dependent kinase 6)
- B3GAT2 (beta-1,3-glucuronyltransferase 2)
- SLC25A36 (solute carrier family 25 member 36)
- PLGRKT (plasminogen receptor with a C-terminal lysine)

Weak evidence from PAR-CLIP, PMID 22100165 (1):
- PCCA (propionyl-CoA carboxylase subunit alpha)

Weak evidence from PAR-CLIP, PMID 22291592 (1):
ZNF34

Weak evidence from PAR-CLIP, PMID 23446348 (2):
ADRM1 TXNIP

Weak evidence from PAR-CLIP, PMID 23592263 (4):
L2HGDH NDUFC2-KCTD14 REL SMKR1

Weak evidence from PAR-CLIP, PMID 26701625 (1):
- ARHGDIA (Rho GDP dissociation inhibitor alpha)

Weak evidence from PAR-CLIP, PMID 27292025 (2):
- ABCG8 (ATP binding cassette subfamily G member 8)
- SLC2A5 (solute carrier family 2 member 5)

microRNA: hsa-miR-4326
